Nfic (MGI:MGI:109591)
Organism: Mus musculus
Type: Gene Ontology causal activity model

Annotated activities:
- Nfic has DNA-binding transcription factor activity [sequence orthology: GO_REF:0000008]
- Nfic acts causally upstream of or within positive regulation of transcription by RNA polymerase II [sequence orthology: GO_REF:0000008]
- Nfic acts causally upstream of or within odontogenesis of dentin-containing tooth [mutant phenotype: PMID 12529411]
- Nfic acts causally upstream of or within negative regulation of transcription by RNA polymerase II [sequence orthology: GO_REF:0000008]